Pathway figure: Proposed model illustrating how KLHL21 modulates the NFKB signaling pathway via targeting IKKB
Paper: Kelch-like Protein 21 (KLHL21) Targets IκB Kinase-β to Regulate Nuclear Factor κ-Light Chain Enhancer of Activated B Cells (NF-κB) Signaling Negatively. Zhu-Zhong Mei, et al. J Biol Chem. 2016 Aug 26;291(35):18176-18189. PMC5000066, F9
Candidate Homo sapiens genes, from OCR of the figure and alias matching: KLHL21, NFKBIZ, DUSP1, CXCL1, TNFAIP3, IL1B

Caption: Proposed model illustrating how KLHL21 modulates the NF-κB signaling pathway via targeting IKKβ. In resting cells, KLHL21 protein specifically binds to IKKβ and inhibits its activation, which leads to the suppression of NF-κB signaling. Their interaction is gradually attenuated in response to TNFα treatment, which leads to the release of IKKβ and the activation of the NF-κB signaling pathway. This results in the up-regulation of those immediate early response genes, including NFKBIA (encoding IκBα). Up-regulation of IκBα leads to the termination of NF-κB signaling and down-regulation of its relative late phase target genes, such as CXCL1, IL-8, and IL-1B. Furthermore, the expression of KLHL21 is rapidly down-regulated in macrophages upon extracellular proinflammatory stimuli treatment, which also releases its inhibitory effects on IKKβ activation.
